SynGO synapse annotation of Ptprz1
GO-CAM causal activity model. Organism: Rattus norvegicus.
Rationale: Immunoreactivity of RPTPZ1 with electron-dense deposits was seen at the postsynaptic membrane of dendritic shaft but not presynaptic terminals. 26/01/2018 Pim - Based on the known transmembrane topology of the protein, the "integral component of ... membrane" term was chosen.. Experimental description: Materials and methods Animals Wistar male rats were used for the present experiments.

Annotated activities:
1. activity of Ptprz1 [electron microscopy, immunodetection assay: PMID 15982644]
   occurs in: postsynaptic density membrane (part of glutamatergic synapse (part of hippocampal formation)) [PMID 15982644]

2. activity of Ptprz1 [electron microscopy, immunodetection assay: PMID 15982644]
   occurs in: postsynaptic density membrane (part of glutamatergic synapse (part of neocortex)) [PMID 15982644]

Gene products: Ptprz1